Pathway figure: Escherichia coli AraJ boosts utilization of arabinose in metabolically engineered cyanobacterium Synechocystis sp. PCC 6803
Paper: Escherichia coli AraJ boosts utilization of arabinose in metabolically engineered cyanobacterium Synechocystis sp. PCC 6803. Saurabh Ranade, et al. AMB Express. 2021;11:115. PMC8363721, F1

Caption: Metabolic scheme for engineering Synechocystis strains. L-arabinose may enter the transformant strains by means of native transporter/s such as GlcP and heterologous transporters such as AraE, AraFGH and AraJ. Direction of entry and exit of sugars (established, indicated in this study and putative) is shown using dotted arrows. L-arabinose is converted to L-ribulose by L-arabinose isomerase (AraA) in the presence of manganese ions (Mn+2). L-ribulose is phosphorylated to L-ribulose 5-phosphate (L-Ru5P) by the action of L-ribulokinase (AraB). L-Ru5P is converted by L-ribulose 5-phosphate 4-epimerase (AraD) in the presence of zinc ions (Zn+2) to D-xylulose 5-phosphate (D-Xu5P), which enters the pentose phosphate pathway (PPP). Bidirectional arrows indicate a reversible reaction or connections between metabolic pathways through intermediates. Unidirectional arrows indicate a non-reversible reaction or the ability of a sugar or an intermediate to either enter or exit a pathway. Dashed arrows indicate the involvement of one or more intermediates. Question marks (?) indicate putative transport of L-arabinose. Other abbreviations: ADP, adenosine diphosphate; ATP, adenosine triphosphate
